Pathway figure: Revisiting the Impact of Local Leptin Signaling in Folliculogenesis and Oocyte Maturation in Obese Mothers
Paper: Revisiting the Impact of Local Leptin Signaling in Folliculogenesis and Oocyte Maturation in Obese Mothers. Karolina Wołodko, et al. Int J Mol Sci. 2021 Apr;22(8):4270. PMC8074257, F1
Text mining of the figure suggests these Homo sapiens genes: JAK2, SOCS3, SH2B1, STAT3, MTOR, PTEN, FOXO1

Caption: Schematic representation of leptin signaling pathway cascade. Leptin binds to its dimerized membrane receptor, and signal propagation starts. Janus kinase 2 (JAK2) phosphorylation causes transition of phosphate groups to three tyrosines within BOX2 of ObR and activation of (i) SH2-domain containing protein tyrosine phosphatase (SHP-2), which, in turns, binds its adapter molecule Grb-2 and activates downstream signaling, resulting in extracellular signal regulated kinase (ERK) 1/2 activation, (ii) signal transducer and activator of transcription (STAT) 5 activation and (iii) STAT3 activation. The phosphorylation of JAK2 also activates the MAPK signaling pathway and promotes SH2B adaptor protein 1 (SH2B1) and insulin receptor substrate (IRS) binding, which initiates the phosphatidylinositol 3 kinase (PI3K) pathway, which leads to phosphorylation of protein kinase B (Akt), mammalian target of rapamycin (mTOR) and forkhead box O1 (FOXO1) activation. During hyperactivation of the leptin signaling pathway, two main inhibitors can be transcribed—protein tyrosine phosphatase (PTP) 1B, which dephosphorylates JAK2 and suppressor of cytokine signaling (SOCS) 3, which blocks tyrosine and JAK2 phosphorylation. Created with BioRender.com, accessed on 1 November 2020.
